Pathway figure: MICROBE SENSING, POSITIVE FEEDBACK LOOPS, AND THE PATHOGENESIS OF INFLAMMATORY DISEASES
Paper: MICROBE SENSING, POSITIVE FEEDBACK LOOPS, AND THE PATHOGENESIS OF INFLAMMATORY DISEASES. Bruce Beutler. Immunol Rev. ;227(1):248-263. PMC2713013, F3
Candidate Homo sapiens genes, from OCR of the figure and alias matching: TLR7, TLR8, TLR1, TLR9, TLR2, TLR4, UNC93B1, TLR3, CD36, CD14, MYD88, MAL, TBK1, TRAF3, TRAF6, TAB2, TAB1, IRF5, IRF7, IRF3, TNF, IRAK1

Caption: The pathways represent data obtained from both forward and reverse genetic studies. ENU-induced phenotypes are shown in red text. Note that TLR3, TLR7, and T:R9 are endosomal proteins, while TLR1, TLR2, TLR6, TLR4, as well as TLR5 (not shown) are expressed on the plasma membrane. Unc93b1 is an endoplasmic reticulum protein that influences endosome function. TLR activation recruits TRIF, TRAM, MAL, and/or MyD88 and leads to the activation of IRAK1 and IRAK4, or the TBK1 or IKKι family kinases. TRAF6 signaling to the TAB1/TAB2/TAK1 complex results in the activation of NF-κB and AP-1, via the functions of the IKK complex, Tpl2, and JNK. IRF5 is another means by which signaling through MyD88 leads to TNF production. MyD88 and TRAF6 may interact directly with IRF5 in a complex, activating IRF5 and promoting its translocation to the nucleus. Additionally, MyD88, together with TRAF6 and IRAK4, has also been shown to bind IRF7 directly in order to stimulate IFN-α production. This occurs downstream of TLR7, TLR8 and TLR9 in plasmacytoid dendritic cells (pDCs) and requires the phosphorylation of IRF7 by IRAK1. TRAF3 is also involved in TLR7- and TLR9-dependent pDC production of IFN-α; TRAF3 may form a complex with IRAK1 and IRF7 and facilitate phosphorylation of IRF7 () (not shown). In the MyD88-independent pathway, TLR3 or TLR4 recruit TRIF and TBK1, the critical kinase required for activation of IRF3. TRAF3 mediates the interaction between TRIF and TBK1. The kinase RIP-1 is required for NF-κB activation downstream of TRIF, and likely requires the direct interaction between TRIF and RIP-1. The point at which RIP-1 signaling impinges on the NF-κB pathway is unknown (dashed gray arrow).
